Reactions and enzymes of one metabolic pathway
1. 20-O-Methyl-19-chloroproansamitocin + Carbamoyl phosphate <=> N-Demethyl-desepoxymaytansinol + Orthophosphate
   enzyme:  (EC 2.1.3)
   note: natural substrates
   ids: MetaCyc RXN-22936
2. Ansamitocinoside P-3 + Carbamoyl phosphate <=> 4''-O-Carbamoyl ansamitocinoside P-3 + Orthophosphate
   enzyme:  (EC 2.1.3)
   note: natural substrates
   ids: MetaCyc RXN-22942
3. N-Demethyl-desepoxymaytansinol + 2-Methylpropanoyl-CoA <=> N-Demethyl-desepoxyansamitocin P-3 + CoA
   enzyme: no enzyme assigned
   note: natural substrates
   ids: MetaCyc RXN-22937
4. S-Adenosyl-L-methionine + N-Demethylansamitocin P-3 <=> S-Adenosyl-L-homocysteine + Ansamitocin P-3
   enzyme: no enzyme assigned;  (EC 2.1.1)
   note: natural substrates
   ids: MetaCyc RXN-22939
5. (2R)-2-hydroxymalonyl-[acp] + S-adenosyl-L-methionine = (2R)-2-methoxymalonyl-[acp] + S-adenosyl-L-homocysteine + H+
   enzyme: no enzyme assigned
   note: natural substrates
   ids: MetaCyc RXN-22932
6. S-adenosyl-L-methionine + 19-chloroproansamitocin = S-adenosyl-L-homocysteine + 20-O-methyl-19-chloroproansamitocin + H+
   enzyme: no enzyme assigned
   note: natural substrates
   ids: MetaCyc RXN-22935
7. UDP-glucose + N-Demethylansamitocin P-3 <=> UDP + Ansamitocinoside P-3
   enzyme:  (EC 2.4.1); no enzyme assigned
   note: natural substrates
   ids: MetaCyc RXN-22940
8. soluble [acyl-carrier protein] + 3-phospho-D-glyceroyl phosphate + H2O = D-glyceryl-[acp] + phosphate
   enzyme:  (EC 2.3.1)
   note: natural substrates, generic, protein
   ids: MetaCyc RXN-16914
9. 3-amino-5-hydroxybenzoate + ATP + holo acp domain within a [polyketide synthase] = 3-amino-5-hydroxybenzoyl-[polyketide synthase] + AMP + diphosphate
   enzyme: 3-amino-5-hydroxybenzoate-[acyl-carrier protein] ligase (EC 6.2.1.74)
   note: natural substrates, generic, polymer, protein
   ids: MetaCyc RXN-22931
10. 3-amino-5-hydroxybenzoyl-[polyketide synthase] + malonyl-CoA + methylmalonyl-CoA + (2R)-2-methoxymalonyl-[acp] + NADPH + H+ = octaketide-[ansamitomycin PKS] + soluble [acyl-carrier protein] + coenzyme A + CO2 + H2O + NADP+
   enzyme: no enzyme assigned
   note: natural substrates, generic, polymer, protein
   ids: MetaCyc RXN-22933
11. chloride + proansamitocin + FADH2 + dioxygen = 19-chloroproansamitocin + FAD + H2O
   enzyme:  (EC 1.14.19)
   note: natural substrates
   ids: MetaCyc RXN-22934
12. N-demethyl--4,5-desepoxy-ansamitocin P-3 + dioxygen + NADPH + H+ = N-demethylansamitocin P-3 + H2O + NADP+
   enzyme: no enzyme assigned
   note: natural substrates
   ids: MetaCyc RXN-22938
13. D-glyceryl-[acp] + NAD+ = (2R)-2-hydroxy-3-oxopropanoyl-[acp] + NADH + H+
   enzyme:  (EC 1.1.1)
   note: natural substrates
   ids: MetaCyc RXN-16915
14. octaketide-[ansamitomycin PKS] = proansamitocin + holo acp domain within a [polyketide synthase]
   enzyme: no enzyme assigned
   note: natural substrates, generic, polymer, protein
   ids: MetaCyc RXN-22941
15. (2R)-2-hydroxy-3-oxopropanoyl-[acp] + FAD + H2O = (2R)-2-hydroxymalonyl-[acp] + FADH2
   enzyme:  (EC 1.2.98)
   note: natural substrates
   ids: MetaCyc RXN-16916
Gene names in square brackets are Swiss-Prot proteins with that EC number.

Pathway: ansamitocin P biosynthesis (MetaCyc pathway; reactions matched in BKMS-react)